HACL1 (Homo sapiens): relations recorded in Comparative Toxicogenomics Database
This database curates links between chemicals and genes. Its gene-to-gene pairs are inferred by rule, often only because both genes are linked to the same chemical, so the cited papers may not show a direct effect.

HACL1 has its expression controlled by PPARA [PMID 19710929].
HACL1 has its state changed by ABCC1 [PMID 12018890, 23052202, 26598702]; AQP9 [PMID 15336539, 16968895, 19100828, 23563754, 25953102, 26598702]; CSF3 [PMID 22940758, 26598702]; SLC2A1 [PMID 17064664, 26598702].
HACL1 is affected by 4,4'-sulfonyldiphenol [PMID 34186270]; Arsenic Trioxide [PMID 26598702]; Bisphenol B [PMID 34186270]; CH-223191 [PMID 28655636]; Resveratrol [PMID 23557933]; aflatoxin B1 [PMID 20106945, 22100608, 23630614, 27153756, 33354967]; all-trans-retinoic acid [PMID 33167477]; atazanavir sulfate [PMID 33819548]; benzo[a]pyrene [PMID 32234424]; bisphenol A [PMID 34186270]; bisphenol F [PMID 34186270]; carbamazepine [PMID 25979313]; chenodeoxycholic acid [PMID 33819548]; cisplatin [PMID 27392435]; cyclosporin A [PMID 20106945, 25562108, 27989131]; deoxycholic acid [PMID 33819548]; dicrotophos [PMID 28302478]; doxorubicin [PMID 29803840]; glycochenodeoxycholic acid [PMID 33819548]; glycocholic acid [PMID 33819548]; glycodeoxycholic acid [PMID 33819548]; ivermectin [PMID 32959892]; nickel atom [PMID 25583101]; paracetamol [PMID 33819548]; pirinixic acid [PMID 19710929].
HACL1 is affected by quercetin [PMID 21632981]; sodium arsenite [PMID 22714537, 25879800]; sunitinib [PMID 31533062]; valproic acid [PMID 23179753, 25979313, 27188386].